Brdt (MGI:MGI:1891374)
Organism: Mus musculus
Type: Gene Ontology causal activity model

Annotated activities:
- Brdt has histone H4 reader activity [direct assay: PMID 12861021]
- Brdt acts causally upstream of or within chromatin remodeling [direct assay: PMID 12861021]
Other statements:
- Brdt (located in nucleus) [direct assay: PMID 12861021]